Ligand: Gjc1
Organism: Mus musculus
Protein name: Gap junction gamma-1 protein

Receptors in cell-cell communication lists:
- Gjc1 (Gap junction gamma-1 protein): listed by Baccin 2020, CellChatDB v2, NeuronChatDB; GAP signalling; cell-cell contact; Gap-junction-protein; membrane ligand; curators' verdict: correct; PMID 32532966, 15094344, 12126230
- Gja1 (Gap junction alpha-1 protein): listed by CellChatDB v2; GAP signalling; cell-cell contact; PMID 32532966, 15094344
- Gja5 (Gap junction alpha-5 protein): listed by CellChatDB v2; GAP signalling; cell-cell contact; PMID 32532966, 15094344
- Gja6 (Gap junction alpha-6 protein): listed by CellChatDB v2; GAP signalling; cell-cell contact; PMID 32532966, 15094344